Nuclear factor of activated T-cells, cytoplasmic 2 (gene NFATC2, UniProt Q13469, HMDBP01678, locus 20q13.2); also called NF-ATc2, NF-ATp, NFAT pre-existing subunit, NFATc2, T-cell transcription factor NFAT1

Organism: Homo sapiens
Location: Nucleus; Cytoplasm
General function: Involved in sequence-specific DNA binding transcription factor activity
Specific function: Plays a role in the inducible expression of cytokine genes in T-cells, especially in the induction of the IL-2, IL-3, IL-4, TNF-alpha or GM-CSF
Domains: TIG (PF01833), RHD (PF00554)

Associated metabolites
Calcium

Gene Ontology
Component: membrane-bounded organelle; nucleus; intracellular membrane-bounded organelle; organelle
Function: sequence-specific dna binding transcription factor activity
Process: regulation of metabolic process; biological regulation; regulation of biological process; regulation of macromolecule metabolic process; regulation of gene expression; regulation of transcription; regulation of transcription, dna-dependent

References
PMID 19690332, PMID 11780052, PMID 17287340, PMID 15144186, PMID 8668213, PMID 10089876